RHEA:34783: 3alpha-hydroxysteroid dehydrogenase (Re-specific)

Enzyme classification: EC 1.1.1.213, 3alpha-hydroxysteroid dehydrogenase (Re-specific); EC 1.1.1.357, 3alpha-hydroxysteroid 3-dehydrogenase; EC 1.1.1.50, 3alpha-hydroxysteroid 3-dehydrogenase (Si-specific)
Equation: a 3alpha-hydroxysteroid + NADP(+) = a 3-oxosteroid + NADPH + H(+)
Left side:
- a 3alpha-hydroxysteroid [3α-hydroxy steroid]: CHEBI:36835; formula C19H31OR, charge 0; SMILES *C1CCC2C3CCC4C[C@H](O)CCC4(C)C3CCC12C
- NADP(+) [NADP(3−)]: CHEBI:58349; formula C21H25N7O17P3, charge -3; SMILES NC(=O)c1ccc[n+]([C@@H]2O[C@H](COP(=O)([O-])OP(=O)([O-])OC[C@H]3O[C@@H](n4cnc5c(N)ncnc54)[C@H](OP(=O)([O-])[O-])[C@@H]3O)[C@@H](O)[C@H]2O)c1
Right side:
- a 3-oxosteroid [3-oxo steroid]: CHEBI:47788; formula C19H29OR, charge 0; SMILES *C1CCC2C3CCC4CC(=O)CCC4(C)C3CCC12C
- NADPH [NADPH(4−)]: CHEBI:57783; formula C21H26N7O17P3, charge -4; SMILES NC(=O)C1=CN([C@@H]2O[C@H](COP(=O)([O-])OP(=O)([O-])OC[C@H]3O[C@@H](n4cnc5c(N)ncnc54)[C@H](OP(=O)([O-])[O-])[C@@H]3O)[C@@H](O)[C@H]2O)C=CC1
- H(+) [hydron]: CHEBI:15378; formula H, charge 1; SMILES [H+]
Reaction SMILES (left to right): *C1CCC2C3CCC4C[C@H](O)CCC4(C)C3CCC12C.NC(=O)C1=CC=C[N+]([C@@H]2O[C@H](COP(=O)([O-])OP(=O)([O-])OC[C@H]3O[C@@H](N4C=NC5=C4N=CN=C5N)[C@H](OP(=O)([O-])[O-])[C@@H]3O)[C@@H](O)[C@H]2O)=C1>>*C1CCC2C3CCC4CC(=O)CCC4(C)C3CCC12C.NC(=O)C1=CN([C@@H]2O[C@H](COP(=O)([O-])OP(=O)([O-])OC[C@H]3O[C@@H](N4C=NC5=C4N=CN=C5N)[C@H](OP(=O)([O-])[O-])[C@@H]3O)[C@@H](O)[C@H]2O)C=CC1.[H+]
Status: approved, chemically balanced.
Gene Ontology function: GO:0140169 3-alpha-hydroxysteroid 3-dehydrogenase [NAD(P)+] activity
Cross-references: KEGG R10423; MetaCyc RXN-13688
Specific form of: a secondary alcohol + NADP(+) = a ketone + NADPH + H(+) (RHEA:19257)
General form of 10 reaction(s):
- androsterone + NADP(+) = 5alpha-androstan-3,17-dione + NADPH + H(+) (RHEA:20377)
- 3-dehydro-4alpha-methylzymosterol + NADPH + H(+) = 4alpha-methylzymosterol + NADP(+) (RHEA:36379)
- 5alpha-androstane-3alpha,17beta-diol + NADP(+) = 17beta-hydroxy-5alpha-androstan-3-one + NADPH + H(+) (RHEA:42116)
- 3alpha-hydroxy-5beta-pregnan-20-one + NADP(+) = 5beta-pregnan-3,20-dione + NADPH + H(+) (RHEA:69016)
- 5beta-dihydrotestosterone + NADPH + H(+) = 5beta-androstane-3alpha,17beta-diol + NADP(+) (RHEA:69028)
- 5alpha-pregnane-3,20-dione + NADPH + H(+) = 3alpha-hydroxy-5alpha-pregnan-20-one + NADP(+) (RHEA:84155)
- 11beta-hydroxy-5alpha-pregnan-3,20-dione + NADPH + H(+) = 3alpha,11beta-dihydroxy-5alpha-pregnan-20-one + NADP(+) (RHEA:84199)
- 5alpha-pregnan-3,11,20-trione + NADPH + H(+) = 3alpha-hydroxy-5alpha-pregnan-11,20-dione + NADP(+) (RHEA:84203)
- 5alpha-androstan-3,11,17-trione + NADPH + H(+) = 3alpha-hydroxy-5alpha-androstan-11,17-dione + NADP(+) (RHEA:85551)
- 17beta-hydroxy-5alpha-androstan-3,11-dione + NADPH + H(+) = 3alpha,17beta-dihydroxy-5alpha-androstan-11-one + NADP(+) (RHEA:85559)

Enzymes curated in Swiss-Prot (15 proteins, 8 organisms):
- Homo sapiens (Human): AKR1C4, Aldo-keto reductase family 1 member C4 (P17516; physiological direction right-to-left; experimental; PMID:10634139, PMID:10998348, PMID:11158055, PMID:14672942, PMID:19218247, PMID:21802064, PMID:7650035, PMID:8172617); AKR1C3, Aldo-keto reductase family 1 member C3 (P42330; physiological direction right-to-left; experimental; PMID:11165022, PMID:7650035, PMID:9415401, PMID:9927279); AKR1C2, Aldo-keto reductase family 1 member C2 (P52895; physiological direction right-to-left; experimental; PMID:10998348, PMID:11995921, PMID:12604236, PMID:14672942, PMID:15929998, PMID:19218247, PMID:21802064, PMID:24434280); AKR1C1, Aldo-keto reductase family 1 member C1 (Q04828; physiological direction right-to-left; experimental; PMID:10998348, PMID:11013348, PMID:11995921, PMID:12604236)
- Bos taurus (Bovine): AKR1C3, Aldo-keto reductase family 1 member C3 (P05980; physiological direction right-to-left; by similarity); AKR1C4, Aldo-keto reductase family 1 member C4 (P52898; physiological direction right-to-left; by similarity)
- Comamonas testosteroni (Pseudomonas testosteroni): hsdA, 3-alpha-hydroxysteroid dehydrogenase/carbonyl reductase (P80702)
- Macaca fascicularis (Crab-eating macaque) (Cynomolgus monkey): AKR1C4, Aldo-keto reductase family 1 member C4 (Q95JH5; physiological direction right-to-left; by similarity); AKR1C1, Aldo-keto reductase family 1 member C1 (Q95JH7; physiological direction right-to-left; by similarity)
- Macaca fuscata fuscata (Japanese macaque): AKR1C4, Aldo-keto reductase family 1 member C4 (Q95JH4; physiological direction right-to-left; by similarity); AKR1C1, Aldo-keto reductase family 1 member C1 (Q95JH6; physiological direction right-to-left; by similarity)
- Pongo abelii (Sumatran orangutan) (Pongo pygmaeus abelii): AKR1C3, Aldo-keto reductase family 1 member C3 (Q5R7C9; physiological direction right-to-left; by similarity); AKR1C1, Aldo-keto reductase family 1 member C1 (Q5REQ0; physiological direction right-to-left; by similarity)
- Pseudomonas sp: 3-alpha-hydroxysteroid dehydrogenase/carbonyl reductase (P80701)
- Rattus norvegicus (Rat): Akr1c9, 3-alpha-hydroxysteroid dehydrogenase (P23457)

Literature: PMID:17034817, PMID:8573067, PMID:7650035, PMID:11165022, PMID:17442338, PMID:9415401, PMID:11514561, PMID:9927279, PMID:15929998
